fli1rs (ZFIN:ZDB-GENE-031114-3)
Organism: Danio rerio
Type: Gene Ontology causal activity model

Annotated activities:
- fli1rs acts causally upstream of or within blood vessel morphogenesis [genetic interaction: PMID 17125762]
- fli1rs acts causally upstream of or within vasculogenesis [genetic interaction: PMID 25722433]
- fli1rs acts causally upstream of or within angiogenesis [genetic interaction: PMID 25722433]
- fli1rs acts causally upstream of or within regulation of DNA-templated transcription [direct assay: PMID 25722433]